Gm14335 (MGI:MGI:3801741)
GO-CAM causal activity model. Organism: Mus musculus.

Annotated activities:
- Gm14335 acts causally upstream of or within response to bacterium [expression pattern: PMID 23012479]